Relations of Homo sapiens MIR2052 in Comparative Toxicogenomics Database, through Pathway Commons

MIR2052 is affected by Arsenic [PMID 25304211]; benzo[a]pyrene [PMID 27901495].